Possible Homo sapiens genes, matched automatically to the figure's text: LRP6, LRP5, RHO, CTNNB1, RUNX2, SRF, MSC

Caption: Schematic demonstrating the signaling networks and their cross talks involved in differentiating the mesenchymal stem cells (MSCs) into osteoblasts. TGF-β induces osteogenic differentiation by activating PI3K, SMAD 2/3 and RhoA pathways.() FGF-2 and BMP-2 can synergistically transform mesenchymal stem cells to osteoblasts via RAS/RAF/MEK/MAPK pathway and a SMAD pathway.() PDGF triggers angiogenesis through cross talk between MAPK, Rho/Rac, STAT3 and PI3K pathways.() IGF can induce osteogenesis by activating MAPK and PI3K pathways.() VEGF by activating PLC, IP3 and FAK pathways can induce angiogenesis.(, ) WNT signaling through β-catenin can induce osteogenic differentiation of MSCs.() Here, PI3K – Phosphatidylinositol-4,5-bisphosphate 3-kinase, Akt/PKB – Protein kinase B, SMAD – Suppressor of mothers against decapentaplegic, RhoA – Ras homolog gene family, member A, RUNX2 - Runt-related transcription factor 2, MAPK – Mitogen-activated protein kinase, STAT – Signal transducer and activator of transcription, PLC – Phosphoinositide phospholipase C, DAG – Diacylglycerol, IP3 – Inositol 1,4,5-trisphosphate, NOS – Nitric oxide synthase and FAK – Focal adhesion kinase.
Paper: Bone regeneration using gene-activated matrices. Sheetal D’Mello, et al. AAPS J. ;19(1):43-53. PMC5214458, F1
Pathway figure: Schematic demonstrating the signaling networks and their cross talks involved in differentiating the mesenchymal stem cells (MSCs) into osteoblasts
